MNXR148920: RXN-8181.c

Reaction: dihydrosanguinarine = 6-hydroxyprotopine
Not balanced or not checked.
Compounds:
- dihydrosanguinarine (MNXM1821; chebi:17209), C20H15NO4, charge 0, SMILES CN1CC2=C(C=CC3=C2OCO3)C2=CC=C3C=C4OCOC4=CC3=C21
- 6-hydroxyprotopine (MNXM2955; chebi:17104), C20H19NO6, charge 0, SMILES CN1CC2=C(C=CC3=C2OCO3)CC(=O)C2=C(C=C3OCOC3=C2)CC1O

The same reaction in each source database:
- ModelSEED rxn06767 (RXN-8181.c): 6-Hydroxyprotopine = Dihydrosanguinarine
